5-Methyl-3-oxohexanoyl-[acyl-carrier-protein]
KEGG compound C22368
Also called: 3-Keto-5-methylhexanoyl-[acyl-carrier-protein]

## Properties
  Formula: C7H11O2SR

## Reactions
  3-Methylbutanoyl-CoA + Malonyl-[acyl-carrier protein] <=> 5-Methyl-3-oxohexanoyl-[acyl-carrier-protein] + CoA + CO2 (R12732, EC 2.3.1.300)
  4-Methyl-2-oxopentanoate + Malonyl-[acyl-carrier protein] + Protein N6-(lipoyl)lysine <=> 5-Methyl-3-oxohexanoyl-[acyl-carrier-protein] + [Protein]-N6-[(R)-dihydrolipoyl]-L-lysine + 2 CO2 (R13437, EC 2.3.1.328)

## Comment
  Generic compound in reaction hierarchy

## Cross-references
  PubChem: 497619728
